thiodicarb
Rattus norvegicus, Comparative Toxicogenomics Database, MeSH C027971

Thiodicarb results in decreased activity of protein:
- Ache (PMID 21251949)
